Trehalose biosynthesis in Mycobacterium tuberculosis (strain ATCC 25618 / H37Rv)

Class: Glycan biosynthesis

Member: Trehalose-6-phosphate synthase, gene otsA (Rv3490), UniProt P9WN11, EC 2.4.1.15, 2.4.1.347
  ADP-alpha-D-glucose + D-glucose 6-phosphate = alpha,alpha-trehalose 6-phosphate + ADP + H(+) [RHEA:53880] PMID:12473104
  CDP-alpha-D-glucose + D-glucose 6-phosphate = alpha,alpha-trehalose 6-phosphate + CDP + H(+) [RHEA:53884] PMID:12473104
  GDP-alpha-D-glucose + D-glucose 6-phosphate = alpha,alpha-trehalose 6-phosphate + GDP + H(+) [RHEA:14605] PMID:12473104
  TDP-alpha-D-glucose + D-glucose 6-phosphate = 5-methyl-UDP + alpha,alpha-trehalose 6-phosphate + H(+) [RHEA:53888] PMID:12473104
  D-glucose 6-phosphate + UDP-alpha-D-glucose = alpha,alpha-trehalose 6-phosphate + UDP + H(+) [RHEA:18889] PMID:12473104
  Regulation: Activity is increased about twofold by 10 mM manganese. ADP, at 10 mM concentration, inhibits the formation of trehalose-P by 70% with either UDP-glucose or GDP-glucose as substrate, but GDP, also at 10 mM, only inhibits the reaction with UDP-glucose (50%) but not with GDP-glucose.
  Function: Involved in the production of glycogen and alpha-glucan via the TreS-Pep2 branch involved in the biosynthesis of maltose-1-phosphate (M1P), and probably in the osmoprotection via the biosynthesis of trehalose (PubMed:12473104, PubMed:27513637). Catalyzes the transfer of glucose from UDP-glucose (UDP-Glc) to D-glucose 6-phosphate (Glc-6-P) to form trehalose-6-phosphate (PubMed:12473104). Is specific for the glucosyl acceptor (Glc-6-P cannot be replaced by either mannose-6-P, fructose-6-P or glucosamine-6-P), but any of the glucose sugar nucleotides can be used as glucosyl donors (PubMed:12473104). It is more active with the purine sugar nucleotides than with the pyrimidine sugar nucleotides (PubMed:12473104).
  Evidence for the pathway: curator inference
Member: Trehalose-phosphate phosphatase, gene otsB (Rv3372), UniProt P9WFZ5, EC 3.1.3.12
  alpha,alpha-trehalose 6-phosphate + H2O = alpha,alpha-trehalose + phosphate [RHEA:23420]
  Cofactors: Mn(2+), Mg(2+)
  Regulation: Inhibited by EDTA and calcium. Diumycin and moenomycin stimulate activity at concentrations of up to 100 ug/ml, and then inhibit at higher concentrations.
Member: Malto-oligosyltrehalose trehalohydrolase, gene treZ (Rv1562c), UniProt P9WQ23, EC 3.2.1.141
  hydrolysis of (1->4)-alpha-D-glucosidic linkage in 4-alpha-D-[(1->4)-alpha-D-glucanosyl]n trehalose to yield trehalose and (1->4)-alpha-D-glucan.
  Location: Cytoplasm
